Pathway figure: Working hypothetical metabolic fate of glycolytic (glucose) and gluconeogenic (glutamine) substrates on biosynthesis of renal tubular sulfolipids
Paper: Effect of nutritional substrate on sulfolipids metabolic turnover in isolated renal tubules from rat. Ken-ichi NAGAI, et al. Proc Jpn Acad Ser B Phys Biol Sci. 2008 Jan;84(1):24-29. PMC2805502, F1

Caption: Working hypothetical metabolic fate of glycolytic (glucose) and gluconeogenic (glutamine) substrates on biosynthesis of renal tubular sulfolipids. Cer-h, ceramide with hydroxy fatty acids; GalCer-h, galactosylceramide with hydroxy fatty acids; Glc, glucose; Glc 1-p, glucose 1-phosphate; Glc 6-p, glucose 6-phosphate; Gln, glutamine. Symbol, ⊗, with dashed arrows indicates comparatively inactive pathway in the isolated renal proximal tubules from well-fed rat. Sulfated lipids are indicated by hatching.
